Organism: Saccharomyces cerevisiae S288C
Source: Saccharomyces Genome Database (part 1 of 2)

Targets (448):
- FUN19 (YAL034C), Fun19p: chromatin immunoprecipitation-chip, cellular response to heat
- ACS1 (YAL054C), acetate--CoA ligase 1: chromatin immunoprecipitation-chip, cellular response to heat
- BDH1 (YAL060W), (R,R)-butanediol dehydrogenase: chromatin immunoprecipitation-chip, cellular response to heat
- BDH2 (YAL061W), putative dehydrogenase BDH2: chromatin immunoprecipitation-chip, cellular response to heat
- ECM15 (YBL001C), Ecm15p: chromatin immunoprecipitation-chip, cellular response to heat
- SCT1 (YBL011W), bifunctional glycerol-3-phosphate/glycerone-phosphate O-acyltransferase SCT1: chromatin immunoprecipitation-chip, cellular response to heat
- HEK2 (YBL032W), Hek2p: chromatin immunoprecipitation-chip, cellular response to heat
- PRX1 (YBL064C), thioredoxin peroxidase PRX1: chromatin immunoprecipitation-chip, cellular response to heat
- SSA3 (YBL075C), Hsp70 family ATPase SSA3: chromatin immunoprecipitation-chip, cellular response to heat
- BOI1 (YBL085W), Boi1p: chromatin immunoprecipitation-chip, cellular response to heat
- SCS22 (YBL091C-A), phospholipid metabolism-regulating protein SCS22: chromatin immunoprecipitation-chip, cellular response to heat
- YBL100W-C, uncharacterized protein: chromatin immunoprecipitation-chip, cellular response to heat
- ECM21 (YBL101C), Ecm21p: chromatin immunoprecipitation-chip, cellular response to heat
- HHT1 (YBR010W), histone H3: chromatin immunoprecipitation-chip, cellular response to heat
- FMP23 (YBR047W), Fmp23p: chromatin immunoprecipitation-chip, cellular response to heat
- RFS1 (YBR052C), flavodoxin-like fold family protein: chromatin immunoprecipitation-chip, cellular response to heat
- TSC3 (YBR058C-A), Tsc3p: chromatin immunoprecipitation-chip, cellular response to heat
- ECM2 (YBR065C), Pre-mRNA-splicing factor ECM2: chromatin immunoprecipitation-chip, cellular response to heat
- NRG2 (YBR066C), Nrg2p: chromatin immunoprecipitation-chip, cellular response to heat
- HSP26 (YBR072W), chaperone protein HSP26: chromatin immunoprecipitation-chip, cellular response to heat
- SLM4 (YBR077C), Slm4p: chromatin immunoprecipitation-chip, cellular response to heat
- UBC4 (YBR082C), E2 ubiquitin-conjugating protein UBC4: chromatin immunoprecipitation-chip, cellular response to heat
- YBR085C-A, uncharacterized protein: chromatin immunoprecipitation-chip, cellular response to heat
- YBR090C, uncharacterized protein: chromatin immunoprecipitation-chip, cellular response to heat
- FES1 (YBR101C), Hsp70 nucleotide exchange factor FES1: chromatin immunoprecipitation-chip, cellular response to heat
- SUS1 (YBR111W-A), Sus1p: chromatin immunoprecipitation-chip, cellular response to heat
- TPS1 (YBR126C), alpha,alpha-trehalose-phosphate synthase (UDP-forming) TPS1: chromatin immunoprecipitation-chip, cellular response to heat
- ATG42 (YBR139W), carboxypeptidase C: chromatin immunoprecipitation-chip, cellular response to heat
- ARA1 (YBR149W), D-arabinose 1-dehydrogenase (NAD(P)(+)) ARA1: chromatin immunoprecipitation-chip, cellular response to heat
- APD1 (YBR151W), Apd1p: chromatin immunoprecipitation-chip, cellular response to heat
- ICS2 (YBR157C), Ics2p: chromatin immunoprecipitation-chip, cellular response to heat
- SSE2 (YBR169C), adenyl-nucleotide exchange factor SSE2: chromatin immunoprecipitation-chip, cellular response to heat
- EHT1 (YBR177C), medium-chain fatty acid ethyl ester synthase/esterase: chromatin immunoprecipitation-chip, cellular response to heat
- YPC1 (YBR183W), phytoceramidase: chromatin immunoprecipitation-chip, cellular response to heat
- GDT1 (YBR187W), putative ribosome biosynthesis protein GDT1: chromatin immunoprecipitation-chip, cellular response to heat
- YBR196C-A, uncharacterized protein: chromatin immunoprecipitation-chip, cellular response to heat
- COS111 (YBR203W), Cos111p: chromatin immunoprecipitation-chip, cellular response to heat
- SDS24 (YBR214W), Sds24p: chromatin immunoprecipitation-chip, cellular response to heat
- PCS60 (YBR222C), Pcs60p: chromatin immunoprecipitation-chip, cellular response to heat
- OM14 (YBR230C), Om14p: chromatin immunoprecipitation-chip, cellular response to heat
- COQ21 (YBR230W-A), Coq21p: chromatin immunoprecipitation-chip, cellular response to heat
- SAF1 (YBR280C), SCF ubiquitin ligase complex subunit SAF1: chromatin immunoprecipitation-chip, cellular response to heat
- YBR284W, metallo-dependent hydrolase superfamily protein: chromatin immunoprecipitation-chip, cellular response to heat
- GID7 (YCL039W), glucose-induced degradation complex subunit GID7: chromatin immunoprecipitation-chip, cellular response to heat
- GLK1 (YCL040W), glucokinase: chromatin immunoprecipitation-chip, cellular response to heat
- APA1 (YCL050C), bifunctional AP-4-A phosphorylase/ADP sulfurylase: chromatin immunoprecipitation-chip, cellular response to heat
- CHA1 (YCL064C), L-serine/L-threonine ammonia-lyase CHA1: chromatin immunoprecipitation-chip, cellular response to heat
- PGK1 (YCR012W), phosphoglycerate kinase: chromatin immunoprecipitation-chip, cellular response to heat
- HSP30 (YCR021C), Hsp30p: chromatin immunoprecipitation-chip, cellular response to heat
- SSK22 (YCR073C), mitogen-activated protein kinase kinase kinase SSK22: chromatin immunoprecipitation-chip, cellular response to heat
- SOL2 (YCR073W-A), Sol2p: chromatin immunoprecipitation-chip, cellular response to heat
- RMD1 (YDL001W), Rmd1p: chromatin immunoprecipitation-chip, cellular response to heat
- OSH2 (YDL019C), oxysterol-binding protein related protein OSH2: chromatin immunoprecipitation-chip, cellular response to heat
- RPN4 (YDL020C), stress-regulated transcription factor RPN4: chromatin immunoprecipitation-chip, cellular response to heat
- SIR2 (YDL042C), NAD-dependent histone deacetylase SIR2: chromatin immunoprecipitation-chip, cellular response to heat
- NPC2 (YDL046W), sterol transporter: chromatin immunoprecipitation-chip, cellular response to heat
- SIT4 (YDL047W), type 2A-related serine/threonine-protein phosphatase SIT4: chromatin immunoprecipitation-chip, cellular response to heat
- MRK1 (YDL079C), putative serine/threonine protein kinase MRK1: chromatin immunoprecipitation-chip, cellular response to heat
- NUR1 (YDL089W), Nur1p: chromatin immunoprecipitation-chip, cellular response to heat
- DUN1 (YDL101C), serine/threonine protein kinase DUN1: chromatin immunoprecipitation-chip, cellular response to heat
- PHO2 (YDL106C), Pho2p: chromatin immunoprecipitation-chip, cellular response to heat
- TMA17 (YDL110C), Tma17p: chromatin immunoprecipitation-chip, cellular response to heat
- ATG20 (YDL113C), Atg20p: chromatin immunoprecipitation-chip, cellular response to heat
- HNT1 (YDL125C), adenosine 5'-monophosphoramidase: chromatin immunoprecipitation-chip, cellular response to heat
- CDC53 (YDL132W), cullin CDC53: chromatin immunoprecipitation-chip, cellular response to heat
- LDB17 (YDL146W), Ldb17p: chromatin immunoprecipitation-chip, cellular response to heat
- ATG9 (YDL149W), autophagy protein ATG9: chromatin immunoprecipitation-chip, cellular response to heat
- LYS20 (YDL182W), homocitrate synthase LYS20: chromatin immunoprecipitation-chip, cellular response to heat
- SNF3 (YDL194W), glucose sensor: chromatin immunoprecipitation-chip, cellular response to heat
- PRR2 (YDL214C), serine/threonine protein kinase PRR2: chromatin immunoprecipitation-chip, cellular response to heat
- GDH2 (YDL215C), glutamate dehydrogenase (NAD(+)): chromatin immunoprecipitation-chip, cellular response to heat
- FMP45 (YDL222C), Fmp45p: chromatin immunoprecipitation-chip, cellular response to heat
- MFG1 (YDL233W), Mfg1p: chromatin immunoprecipitation-chip, cellular response to heat
- AIM6 (YDL237W), Aim6p: chromatin immunoprecipitation-chip, cellular response to heat
- GUD1 (YDL238C), guanine deaminase: chromatin immunoprecipitation-chip, cellular response to heat
- NTH1 (YDR001C), alpha,alpha-trehalase NTH1: chromatin immunoprecipitation-chip, cellular response to heat
- YRB1 (YDR002W), Ran GTPase-binding protein YRB1: chromatin immunoprecipitation-chip, cellular response to heat
- TRP1 (YDR007W), phosphoribosylanthranilate isomerase TRP1: chromatin immunoprecipitation-chip, cellular response to heat
- CPP3 (YDR034W-B), cysteine-rich palmitoylated domain-containing protein CPP3: chromatin immunoprecipitation-chip, cellular response to heat
- RSM10 (YDR041W), mitochondrial 37S ribosomal protein uS10m RSM10: chromatin immunoprecipitation-chip, cellular response to heat
- FMP16 (YDR070C), Fmp16p: chromatin immunoprecipitation-chip, cellular response to heat
- TPS2 (YDR074W), trehalose-phosphatase TPS2: chromatin immunoprecipitation-chip, cellular response to heat
- AFR1 (YDR085C), Afr1p: chromatin immunoprecipitation-chip, cellular response to heat
- BMH2 (YDR099W), 14-3-3 family protein BMH2: chromatin immunoprecipitation-chip, cellular response to heat
- APC4 (YDR118W), anaphase promoting complex subunit 4: chromatin immunoprecipitation-chip, cellular response to heat
- YCF1 (YDR135C), ATP-binding cassette glutathione S-conjugate transporter YCF1: chromatin immunoprecipitation-chip, cellular response to heat
- CTH1 (YDR151C), putative mRNA-binding protein CTH1: chromatin immunoprecipitation-chip, cellular response to heat
- CPR1 (YDR155C), peptidylprolyl isomerase CPR1: chromatin immunoprecipitation-chip, cellular response to heat
- RPA14 (YDR156W), DNA-directed RNA polymerase I subunit RPA14: chromatin immunoprecipitation-chip, cellular response to heat
- HSP42 (YDR171W), heat shock protein HSP42: chromatin immunoprecipitation-chip, cellular response to heat
- AHA1 (YDR214W), Aha1p: chromatin immunoprecipitation-chip, cellular response to heat
- SEC26 (YDR238C), coatomer subunit beta: chromatin immunoprecipitation-chip, cellular response to heat
- YDR246W-A, uncharacterized protein: chromatin immunoprecipitation-chip, cellular response to heat
- HSP78 (YDR258C), chaperone ATPase HSP78: chromatin immunoprecipitation-chip, cellular response to heat
- SKP1 (YDR328C), SCF ubiquitin ligase subunit SKP1: chromatin immunoprecipitation-chip, cellular response to heat
- HXT7 (YDR342C), hexose transporter HXT7: chromatin immunoprecipitation-chip, cellular response to heat
- YPQ2 (YDR352W), Ypq2p: chromatin immunoprecipitation-chip, cellular response to heat
- CNL1 (YDR357C), Cnl1p: chromatin immunoprecipitation-chip, cellular response to heat
- BCS1 (YDR375C), bifunctional AAA family ATPase chaperone/translocase BCS1: chromatin immunoprecipitation-chip, cellular response to heat
- SDH6 (YDR379C-A), Sdh6p: chromatin immunoprecipitation-chip, cellular response to heat
- ARO10 (YDR380W), phenylpyruvate decarboxylase ARO10: chromatin immunoprecipitation-chip, cellular response to heat
- IAT4 (YDR391C), Iat4p: chromatin immunoprecipitation-chip, cellular response to heat
- ADE8 (YDR408C), phosphoribosylglycinamide formyltransferase: chromatin immunoprecipitation-chip, cellular response to heat
- SIZ1 (YDR409W), SUMO ligase SIZ1: chromatin immunoprecipitation-chip, cellular response to heat
- CYM1 (YDR430C), pitrilysin family metalloprotease: chromatin immunoprecipitation-chip, cellular response to heat
- TSA2 (YDR453C), thioredoxin peroxidase TSA2: chromatin immunoprecipitation-chip, cellular response to heat
- PEX29 (YDR479C), Pex29p: chromatin immunoprecipitation-chip, cellular response to heat
- GRX2 (YDR513W), dithiol glutaredoxin GRX2: chromatin immunoprecipitation-chip, cellular response to heat
- EMI2 (YDR516C), putative glucokinase: chromatin immunoprecipitation-chip, cellular response to heat
- SNA2 (YDR525W-A), Sna2p: chromatin immunoprecipitation-chip, cellular response to heat
- CAB1 (YDR531W), pantothenate kinase: chromatin immunoprecipitation-chip, cellular response to heat
- HSP31 (YDR533C), glutathione-independent methylglyoxalase: chromatin immunoprecipitation-chip, cellular response to heat
- IES6 (YEL044W), Ies6p: chromatin immunoprecipitation-chip, cellular response to heat
- VMA8 (YEL051W), H(+)-transporting V1 sector ATPase subunit D: chromatin immunoprecipitation-chip, cellular response to heat
- PRB1 (YEL060C), proteinase B: chromatin immunoprecipitation-chip, cellular response to heat
- DLD3 (YEL071W), D-lactate dehydrogenase: chromatin immunoprecipitation-chip, cellular response to heat
- YER034W, uncharacterized protein: chromatin immunoprecipitation-chip, cellular response to heat
- PIC2 (YER053C), Cu/Pi carrier: chromatin immunoprecipitation-chip, cellular response to heat
- VHR2 (YER064C), Vhr2p: chromatin immunoprecipitation-chip, cellular response to heat
- RGI1 (YER067W), Rgi1p: chromatin immunoprecipitation-chip, cellular response to heat
- RNR1 (YER070W), ribonucleotide-diphosphate reductase subunit RNR1: chromatin immunoprecipitation-chip, cellular response to heat
- SSA4 (YER103W), Hsp70 family chaperone SSA4: chromatin immunoprecipitation-chip, cellular response to heat
- GLE2 (YER107C), RNA export factor GLE2: chromatin immunoprecipitation-chip, cellular response to heat
- GDI1 (YER136W), Gdi1p: chromatin immunoprecipitation-chip, cellular response to heat
- MDJ1 (YFL016C), Mdj1p: chromatin immunoprecipitation-chip, cellular response to heat
- RIM15 (YFL033C), protein kinase RIM15: chromatin immunoprecipitation-chip, cellular response to heat
- OTU1 (YFL044C), ubiquitin-specific protease OTU1: chromatin immunoprecipitation-chip, cellular response to heat
- DDI2 (YFL061W), cyanamide hydratase: chromatin immunoprecipitation-chip, cellular response to heat
- SAD1 (YFR005C), mRNA splicing protein SAD1: chromatin immunoprecipitation-chip, cellular response to heat
- YFR006W, putative Xaa-Pro dipeptidase: chromatin immunoprecipitation-chip, cellular response to heat
- GSY1 (YFR015C), glycogen (starch) synthase GSY1: chromatin immunoprecipitation-chip, cellular response to heat
- IGD1 (YFR017C), Igd1p: chromatin immunoprecipitation-chip, cellular response to heat
- MET10 (YFR030W), sulfite reductase subunit alpha: chromatin immunoprecipitation-chip, cellular response to heat
- DUG1 (YFR044C), metallodipeptidase: chromatin immunoprecipitation-chip, cellular response to heat
- BNA6 (YFR047C), nicotinate-nucleotide diphosphorylase (carboxylating): chromatin immunoprecipitation-chip, cellular response to heat
- HXK1 (YFR053C), hexokinase 1: chromatin immunoprecipitation-chip, cellular response to heat
- YGL006W-A, uncharacterized protein: chromatin immunoprecipitation-chip, cellular response to heat
- PYC1 (YGL062W), pyruvate carboxylase 1: chromatin immunoprecipitation-chip, cellular response to heat
- GPG1 (YGL121C), Gpg1p: chromatin immunoprecipitation-chip, cellular response to heat
- CWC23 (YGL128C), U2-type spliceosomal complex subunit CWC23: chromatin immunoprecipitation-chip, cellular response to heat
- CUP2 (YGL166W), Cup2p: chromatin immunoprecipitation-chip, cellular response to heat
- STR3 (YGL184C), cystathionine beta-lyase STR3: chromatin immunoprecipitation-chip, cellular response to heat
- POX1 (YGL205W), acyl-CoA oxidase: chromatin immunoprecipitation-chip, cellular response to heat
- CHC1 (YGL206C), clathrin heavy chain: chromatin immunoprecipitation-chip, cellular response to heat
- PDE1 (YGL248W), 3',5'-cyclic-nucleotide phosphodiesterase PDE1: chromatin immunoprecipitation-chip, cellular response to heat
- STF2 (YGR008C), ATPase-stabilizing factor family protein: chromatin immunoprecipitation-chip, cellular response to heat
- MTL1 (YGR023W), Mtl1p: chromatin immunoprecipitation-chip, cellular response to heat
- YGR035C, uncharacterized protein: chromatin immunoprecipitation-chip, cellular response to heat
- ORM1 (YGR038W), sphingolipid homeostasis protein ORM1: chromatin immunoprecipitation-chip, cellular response to heat
- NQM1 (YGR043C), sedoheptulose-7-phosphate:D-glyceraldehyde-3-phosphate transaldolase NQM1: chromatin immunoprecipitation-chip, cellular response to heat
- RME1 (YGR044C), Rme1p: chromatin immunoprecipitation-chip, cellular response to heat
- ROM1 (YGR070W), Rho family guanine nucleotide exchange factor ROM1: chromatin immunoprecipitation-chip, cellular response to heat
- YGR111W, uncharacterized protein: chromatin immunoprecipitation-chip, cellular response to heat
- SPT6 (YGR116W), chromatin-remodeling histone chaperone SPT6: chromatin immunoprecipitation-chip, cellular response to heat
- YGR127W, uncharacterized protein: chromatin immunoprecipitation-chip, cellular response to heat
- YGR130C, uncharacterized protein: chromatin immunoprecipitation-chip, cellular response to heat
- CBF2 (YGR140W), Cbf2p: chromatin immunoprecipitation-chip, cellular response to heat
- RTS3 (YGR161C), Rts3p: chromatin immunoprecipitation-chip, cellular response to heat
- YGR161W-C, uncharacterized protein: chromatin immunoprecipitation-chip, cellular response to heat
- XKS1 (YGR194C), xylulokinase: chromatin immunoprecipitation-chip, cellular response to heat
- YPP1 (YGR198W), Ypp1p: chromatin immunoprecipitation-chip, cellular response to heat
- ADE3 (YGR204W), trifunctional formate-tetrahydrofolate ligase/methenyltetrahydrofolate cyclohydrolase/methylenetetrahydrofolate dehydrogenase ADE3: chromatin immunoprecipitation-chip, cellular response to heat
- TRX2 (YGR209C), thioredoxin TRX2: chromatin immunoprecipitation-chip, cellular response to heat
- ZPR1 (YGR211W), zinc finger-containing protein ZPR1: chromatin immunoprecipitation-chip, cellular response to heat
- PET54 (YGR222W), Pet54p: chromatin immunoprecipitation-chip, cellular response to heat
- NAS6 (YGR232W), Nas6p: chromatin immunoprecipitation-chip, cellular response to heat
- SOL4 (YGR248W), 6-phosphogluconolactonase SOL4: chromatin immunoprecipitation-chip, cellular response to heat
- RIE1 (YGR250C), Rie1p: chromatin immunoprecipitation-chip, cellular response to heat
- ERV29 (YGR284C), protein ERV29: chromatin immunoprecipitation-chip, cellular response to heat
- YHL008C, uncharacterized protein: chromatin immunoprecipitation-chip, cellular response to heat
- AIM17 (YHL021C), Aim17p: chromatin immunoprecipitation-chip, cellular response to heat
- WSC4 (YHL028W), Wsc4p: chromatin immunoprecipitation-chip, cellular response to heat
- LEU5 (YHR002W), coenzyme A transporter: chromatin immunoprecipitation-chip, cellular response to heat
- YHR022C, uncharacterized protein: chromatin immunoprecipitation-chip, cellular response to heat
- PUT2 (YHR037W), 1-pyrroline-5-carboxylate dehydrogenase: chromatin immunoprecipitation-chip, cellular response to heat
- DOG1 (YHR044C), 2-deoxyglucose-6-phosphatase: chromatin immunoprecipitation-chip, cellular response to heat
- LRP1 (YHR081W), Lrp1p: chromatin immunoprecipitation-chip, cellular response to heat
- KSP1 (YHR082C), putative serine/threonine protein kinase KSP1: chromatin immunoprecipitation-chip, cellular response to heat
- RTC3 (YHR087W), Rtc3p: chromatin immunoprecipitation-chip, cellular response to heat
- PAL2 (YHR097C), Pal2p: chromatin immunoprecipitation-chip, cellular response to heat
- GRE3 (YHR104W), trifunctional aldehyde reductase/xylose reductase/glucose 1-dehydrogenase (NADP(+)): chromatin immunoprecipitation-chip, cellular response to heat
- ARO9 (YHR137W), aromatic-amino-acid:2-oxoglutarate transaminase: chromatin immunoprecipitation-chip, cellular response to heat
- YAP1801 (YHR161C), Yap1801p: chromatin immunoprecipitation-chip, cellular response to heat
- ERG9 (YHR190W), bifunctional farnesyl-diphosphate farnesyltransferase/squalene synthase: chromatin immunoprecipitation-chip, cellular response to heat
- CRG1 (YHR209W), S-adenosylmethionine-dependent methyltransferase: chromatin immunoprecipitation-chip, cellular response to heat
- YHR210C, aldose 1-epimerase superfamily protein: chromatin immunoprecipitation-chip, cellular response to heat
- YKE4 (YIL023C), Zn(2+) transporter YKE4: chromatin immunoprecipitation-chip, cellular response to heat
- ULP2 (YIL031W), SUMO protease ULP2: chromatin immunoprecipitation-chip, cellular response to heat
- PCL7 (YIL050W), Pcl7p: chromatin immunoprecipitation-chip, cellular response to heat
- SLM1 (YIL105C), phosphatidylinositol 4,5-bisphosphate-binding protein: chromatin immunoprecipitation-chip, cellular response to heat
- PFK26 (YIL107C), 6-phosphofructo-2-kinase: chromatin immunoprecipitation-chip, cellular response to heat
- COX5B (YIL111W), cytochrome c oxidase subunit Vb: chromatin immunoprecipitation-chip, cellular response to heat
- PRM5 (YIL117C), pheromone-regulated protein PRM5: chromatin immunoprecipitation-chip, cellular response to heat
- QDR2 (YIL121W), cation transporter: chromatin immunoprecipitation-chip, cellular response to heat
- SIM1 (YIL123W), putative glucosidase SIM1: chromatin immunoprecipitation-chip, cellular response to heat
- TAO3 (YIL129C), Tao3p: chromatin immunoprecipitation-chip, cellular response to heat
- OM45 (YIL136W), Om45p: chromatin immunoprecipitation-chip, cellular response to heat
- MLP2 (YIL149C), Mlp2p: chromatin immunoprecipitation-chip, cellular response to heat
- MPH1 (YIR002C), 3'-5' DNA helicase: chromatin immunoprecipitation-chip, cellular response to heat
- AIM21 (YIR003W), Aim21p: chromatin immunoprecipitation-chip, cellular response to heat
- GTT1 (YIR038C), bifunctional glutathione transferase/peroxidase: chromatin immunoprecipitation-chip, cellular response to heat
- COX16 (YJL003W), Cox16p: chromatin immunoprecipitation-chip, cellular response to heat
- MHP1 (YJL042W), Mhp1p: chromatin immunoprecipitation-chip, cellular response to heat
- UBX6 (YJL048C), Ubx6p: chromatin immunoprecipitation-chip, cellular response to heat
- YJL052C-A, uncharacterized protein: chromatin immunoprecipitation-chip, cellular response to heat
- ARG3 (YJL088W), ornithine carbamoyltransferase: chromatin immunoprecipitation-chip, cellular response to heat
- YJL132W, uncharacterized protein: chromatin immunoprecipitation-chip, cellular response to heat
- ROQ1 (YJL144W), Roq1p: chromatin immunoprecipitation-chip, cellular response to heat
- CIS3 (YJL158C), Cis3p: chromatin immunoprecipitation-chip, cellular response to heat
- HSP150 (YJL159W), heat shock protein HSP150: chromatin immunoprecipitation-chip, cellular response to heat
- FMP33 (YJL161W), Fmp33p: chromatin immunoprecipitation-chip, cellular response to heat
- TPK1 (YJL164C), cAMP-dependent protein kinase catalytic subunit TPK1: chromatin immunoprecipitation-chip, cellular response to heat
- PEX2 (YJL210W), ubiquitin-protein ligase peroxin 2: chromatin immunoprecipitation-chip, cellular response to heat
- POL31 (YJR006W), DNA-directed DNA polymerase delta subunit POL31: chromatin immunoprecipitation-chip, cellular response to heat
- TDH2 (YJR009C), glyceraldehyde-3-phosphate dehydrogenase (phosphorylating) TDH2: chromatin immunoprecipitation-chip, cellular response to heat
- MET3 (YJR010W), sulfate adenylyltransferase: chromatin immunoprecipitation-chip, cellular response to heat
- BNA1 (YJR025C), 3-hydroxyanthranilate 3,4-dioxygenase: chromatin immunoprecipitation-chip, cellular response to heat
- PTK2 (YJR059W), protein kinase PTK2: chromatin immunoprecipitation-chip, cellular response to heat
- OPI3 (YJR073C), bifunctional phosphatidyl-N-methylethanolamine N-methyltransferase/phosphatidyl-N-dimethylethanolamine N-methyltransferase: chromatin immunoprecipitation-chip, cellular response to heat
- MOG1 (YJR074W), Ran GTPase-binding protein MOG1: chromatin immunoprecipitation-chip, cellular response to heat

Regulator: BUR6
Regulator gene: YER159C, negative cofactor 2 transcription regulator complex subunit BUR6
